Relations of Homo sapiens TERC in Comparative Toxicogenomics Database, through Pathway Commons

TERC is affected by 2,2',4,4',5,5'-hexachlorobiphenyl [PMID 26330309]; 3,3',4,4',5-pentachlorobiphenyl [PMID 26330309]; Arsenic [PMID 24525453]; Arsenic Trioxide [PMID 11714746]; aflatoxin M1 [PMID 30928695]; all-trans-retinoic acid [PMID 26330309]; benzo[a]pyrene [PMID 27901495]; butan-1-ol [PMID 29432896]; cisplatin [PMID 27594783]; dimethyl sulfoxide [PMID 26330309]; dioxygen [PMID 24236059]; nickel sulfate [PMID 22714537]; sodium arsenite [PMID 30460075].